# INHA+INHBB
Organism: Homo sapiens

Receptors in cell-cell communication lists:
ACVR2B (Activin receptor type-2B): listed by CellChatDB (via LIANA), CellChatDB v2, LIANA consensus; ACTIVIN signalling; secreted signaling; PMID 15027884
ACVR1+ACVR2A: listed by OmniPath ligrecextra
ACVR1+ACVR2B: listed by OmniPath ligrecextra
ACVR1B+ACVR2A: listed by OmniPath ligrecextra
ACVR1B+ACVR2B: listed by OmniPath ligrecextra
ACVR1C+ACVR2A: listed by OmniPath ligrecextra
ACVR1C+ACVR2B: listed by OmniPath ligrecextra